Acetyl-CoA biosynthesis in Caldanaerobacter subterraneus subsp. tengcongensis (strain DSM 15242 / JCM 11007 / NBRC 100824 / MB4) (Thermoanaerobacter tengcongensis)

Class: Metabolic intermediate biosynthesis

Sub-pathway: acetyl-CoA from acetate
Step 1 of 2: Acetate kinase, gene ackA (TTE1481), UniProt Q8R9V4, EC 2.7.2.1
  acetate + ATP = acetyl phosphate + ADP [RHEA:11352]
  Cofactors: Mg(2+), Mn(2+)
  Location: Cytoplasm
  Function: Catalyzes the formation of acetyl phosphate from acetate and ATP. Can also catalyze the reverse reaction.
  Evidence for the pathway: by sequence model
